Complex: HDAC1-associated core complex cI
Species: Homo sapiens
Database: CORUM
Description: Another subunit of the complex was found in the analysis, which has not been further characterized: p37.
Functions: DNA binding; histone deacetylase activity; nucleus; DNA topological change; protein deacetylation; negative regulation of DNA-templated transcription; chromosome organization
Purification: anti bait coimmunoprecipitation; anti tag coimmunoprecipitation; cosedimentation through density gradient
Reference: PMID 11102443

Subunits (3):
- HDAC1 (histone deacetylase 1): Histone deacetylase 1
- KDM1A (lysine demethylase 1A): Lysine-specific histone demethylase 1A
- RCOR1 (REST corepressor 1): REST corepressor 1
